SynGO synapse annotation of Chmp2b
GO-CAM causal activity model. Organism: Rattus norvegicus.
Rationale: Authors investigate the role of Chmp2b by using a control or Chmp2b-targeting shRNA. Hippocampal 16DIV cultures were transfected with these constructs and neurons were analyzed 2 days later. Depletion of Chmp2b induced a reduction of the density of postsynaptic spines, an effect that was mimicked by a Chmp2b construct unable to bind endogenous Chmp4b, which suggests the involvement of both proteins in the process. These data was supported by a reduction in the frequency of mEPSCs in neurons transfected with the Chmp2b-shRNA. Moreover, Golgi impregnations of CA1 neurons from WT and KD mice, showed that the total density of spines was significatively reduced in KD animals, which was further confirmed by counting asymmetric synapses in electro micrographs of the hippocampus striatum radiatum.. Experimental description: M&M: -Pregnant Oncins France souche A (OFA; a substrain of Sprague Dawley) rats (Charles River) were used for primary neuron cultures, and 2-month-old OFA rats of both sexes were used for biochemical analysis of brain tissue. -The pSuper-mCherry vector was described by Belly et al. (2010) and expresses the inserted shRNA together with mCherry. The Chmp2b-specific shRNA (Lee et al., 2007; Belly et al., 2010) and the GFP-specific shRNA [previously shown by Alvarez et al. (2006). -Three-month-old male C57BL/6 mice and 1.3-month-old female Chmp2b KO mice (here called KD mice since knock-out is incomplete; Ghazi-Noori et al., 2012) or female WT littermates (on C57BL/6 background) were used for immunohistochemistry and electron microscopy (EM) studies. From Berry et al., 2010: The shRNA targeted the rat CHMP2B sequence at positions 578-596 (5'-GACACTACAAACAATGCAG-3') according to Lee et al. (Lee et al., 2007) and the encoding oligonucleotide was cloned between the HindIII and BglII sites of pSuper-mCherry. 18/11/2017 - Overexpressed Chmp2b protien is of human species. Traced back to PMID:20699355: " The wild-type human CHMP2B cDNA was cloned from HeLa cells by RT-PCR..."
Gene products: Chmp2b

Annotated activities:
1. activity of Chmp2b [PMID 25698751]
   part of: regulation of postsynapse organization (occurs in glutamatergic synapse (part of hippocampal formation)) [PMID 25698751]